Organism: Halalkalibacterium halodurans (strain ATCC BAA-125 / DSM 18197 / FERM 7344 / JCM 9153 / C-125) (Bacillus halodurans)

Sub-pathway: dimethylallyl diphosphate from (2E)-4-hydroxy-3-methylbutenyl diphosphate
Step 1 of 1: 4-hydroxy-3-methylbut-2-enyl diphosphate reductase, gene ispH (BH1382), UniProt Q9KD37, EC 1.17.7.4
  isopentenyl diphosphate + 2 oxidized [2Fe-2S]-[ferredoxin] + H2O = (2E)-4-hydroxy-3-methylbut-2-enyl diphosphate + 2 reduced [2Fe-2S]-[ferredoxin] + 2 H(+) [RHEA:24488]
  dimethylallyl diphosphate + 2 oxidized [2Fe-2S]-[ferredoxin] + H2O = (2E)-4-hydroxy-3-methylbut-2-enyl diphosphate + 2 reduced [2Fe-2S]-[ferredoxin] + 2 H(+) [RHEA:24825]
  Cofactors: [4Fe-4S] cluster
  Evidence for the pathway: by sequence model

Pathway: dimethylallyl diphosphate biosynthesis (isoprenoid biosynthesis) in Halalkalibacterium halodurans (strain ATCC BAA-125 / DSM 18197 / FERM 7344 / JCM 9153 / C-125) (Bacillus halodurans).
